Reaction: GcvH protein (MNXM1093000) + (R)-lipoate (MNXM1371179) + ATP (MNXM3) = N-Lipoyl gcvh protein (MNXM1093005) + AMP (MNXM728294)
Not balanced or not checked.
Compounds:
- GcvH protein (MNXM1093000; biggM:gcvH)
- (R)-lipoate (MNXM1371179; chebi:83088), C8H13O2S2, charge -1, SMILES O=C([O-])CCCC[C@@H]1CCSS1
- ATP (MNXM3; chebi:30616), C10H12N5O13P3, charge -4, SMILES NC1=NC=NC2=C1N=CN2[C@@H]1O[C@H](COP(=O)([O-])OP(=O)([O-])OP(=O)([O-])[O-])[C@@H](O)[C@H]1O
- N-Lipoyl gcvh protein (MNXM1093005; biggM:gcvH_LA)
- AMP (MNXM728294; chebi:456215), C10H12N5O7P, charge -2, SMILES NC1=NC=NC2=C1N=CN2[C@@H]1O[C@H](COP(=O)([O-])[O-])[C@@H](O)[C@H]1O

The same reaction in each source database:
- BiGG: AMP C10H12N5O7P + N-Lipoyl gcvh protein = ATP C10H12N5O13P3 + Lipoate + GcvH protein

Names: GcvH Lipoylation

Source identifiers: BiGG GCVHL
MetaNetX MNXR157534
